Left side:
- a sphingosylphosphocholine [sphingoid-1-phosphocholine(1+)]: CHEBI:85171; formula C8H21N2O5PR, charge 1; SMILES *[C@@H](O)[C@@H]([NH3+])COP(=O)([O-])OCC[N+](C)(C)C
- H2O [water]: CHEBI:15377; formula H2O, charge 0; SMILES O
Right side:
- a sphingoid base [sphingoid base(1+)]: CHEBI:84410; formula C3H9NO2R, charge 1; SMILES *[C@@H](O)[C@@H]([NH3+])CO
- phosphocholine [choline phosphate(1−)]: CHEBI:295975; formula C5H13NO4P, charge -1; SMILES C[N+](C)(C)CCOP(=O)([O-])[O-]
- H(+) [hydron]: CHEBI:15378; formula H, charge 1; SMILES [H+]
Reaction SMILES (left to right): *[C@@H](O)[C@@H]([NH3+])COP(=O)([O-])OCC[N+](C)(C)C.[H]O[H]>>*[C@@H](O)[C@@H]([NH3+])CO.C[N+](C)(C)CCOP(=O)([O-])[O-].[H+]
Status: approved, chemically balanced.

Enzymes curated in Swiss-Prot (6 proteins, 3 organisms):
- Homo sapiens (Human): SMPD2, Sphingomyelin phosphodiesterase 2 (O60906; physiological direction left-to-right; experimental; PMID:14741383); SMPD3, Sphingomyelin phosphodiesterase 3 (Q9NY59; physiological direction left-to-right; experimental; PMID:14741383)
- Mus musculus (Mouse): Smpd2, Sphingomyelin phosphodiesterase 2 (O70572; physiological direction left-to-right; by similarity); Smpd3, Sphingomyelin phosphodiesterase 3 (Q9JJY3; physiological direction left-to-right; by similarity)
- Rattus norvegicus (Rat): Smpd3, Sphingomyelin phosphodiesterase 3 (O35049; physiological direction left-to-right; by similarity); Smpd2, Sphingomyelin phosphodiesterase 2 (Q9ET64; physiological direction left-to-right; by similarity)

Literature: PMID:14741383

These participants make up RHEA:45296: a sphingosylphosphocholine + H2O = a sphingoid base + phosphocholine + H(+)
General form of 1 reaction(s):
- sphing-4-enine-phosphocholine + H2O = sphing-4-enine + phosphocholine + H(+) (RHEA:41095)
